Signalling family: TULP signalling
Organism: Mus musculus
Source: CellChatDB v2

Ligand -> receptor pairs (+ joins subunits):
- Tulp1 -> Tyro3 (secreted signaling; PMID 20978472)
- Tulp2 -> Tyro3 (secreted signaling; PMID 30501104)
- Tulp1 -> Axl (secreted signaling; PMID 20978473)
- Tulp1 -> Mertk (secreted signaling; PMID 20978474)
- Tub -> Mertk (secreted signaling; PMID 20978475)

Ligand-side genes: Tub (Tubby protein); Tulp1 (Tubby-related protein 1); Tulp2 (Tubby-related protein 2)
Receptor genes: Axl (Tyrosine-protein kinase receptor UFO); Mertk (Tyrosine-protein kinase Mer); Tyro3 (Tyrosine-protein kinase receptor TYRO3)